Curated chemical-gene interactions, Comparative Toxicogenomics Database
Organism: Mus musculus

Effects on cell and tissue processes:
- the compound inhibits the reaction [Isoproterenol results in increased lipid catabolic process], in 3T3-L1 Cells (PMID 25543134)
- the compound inhibits the reaction [mono-(2-ethylhexyl)phthalate promotes the reaction [Isoproterenol results in increased lipid catabolic process]], in 3T3-L1 Cells (PMID 25543134)

Compound: RMI 12330A (MeSH C014925)
